Predicted human protein complexes, hu.MAP 2.0, confidence level 5 of 5 (1 is the highest)

Complex 01862: H2AC20, FOXP1, FOXP3, FOXP2, FOXP4
Complex 01869: RNF41, MTCL2, TTC1
Complex 01870: NIPSNAP1, NIPSNAP2, SLC25A41, SLC25A39, SDR39U1, LRRC28, NUDT19, HSPD1, ACSS1, CCAR2, MRM2, MYH6
Complex 01872: RNF138, NAP1L5, OR51M1, CHCHD1
Complex 01873: KIAA1671, ZFYVE27, ENTR1
Complex 01874: SLC25A11, SLC22A12, PIK3C2A, CYSTM1, MFSD4A, SLC2A4, SMAP2, SMOC2
Complex 01875: TIMM23, STX17
Complex 01880: ANKRD26, CCDC40, DIRAS2, UNC13B, TRAF5
Complex 01887: CCDC126, SPATA19, AP3B2, FITM2, GPM6A, MGAT5, ALG5, EDA, MFF
Complex 01891: METTL15, FLYWCH1, KBTBD6, KBTBD7, MTERF4, CYP2S1, NUMB, DOK4, RBFA, MRM2, FMN1, TEFM
Complex 01893: PDGFRA, PDGFRB, DEPDC1
Complex 01898: ZRSR2, ZRSR2P1
Complex 01899: TMEM25, LMLN, CES3
Complex 01902: ZNF627, ZNF696, ZNF620, ZNF460, ZNF664, ZNF623, ZNF391, ZNF302, ZNF552, TTLL5, ZNF77, ZNF74, FIZ1, VWCE, ZNF8, UNK
Complex 01903: KCNJ10, FAM76B, FCRL4, ADO
Complex 01908: CFAP410, YME1L1, ODAD2, ODAD4, NEK1
Complex 01919: GABARAPL2, ARHGAP45, DNAJB5, DNAJB1, DNAJB4, SYNM
Complex 01923: HNRNPAB, MESD, JPT1
Complex 01928: PPP1R3C, NANOS1, EPM2A, STBD1, GYS1, GYG1, GYG2, GYS2
Complex 01932: ABHD17A, DYNLT2B, ABHD17B, LPAR6, CLMN
Complex 01933: GORASP1, GOLGA2, GUCD1, DNAI3, CCNJ, TES
Complex 01934: HMBOX1, ETHE1, MEMO1, RFK
Complex 01935: MMRN1, OLR1, F5
Complex 01937: RSC1A1, ZG16B
Complex 01939: DAAM1, RHOD
Complex 01941: MCCC2, MCCC1, GFM1
Complex 01943: CCAR2, LMNA
Complex 01946: PLPPR3, STXBP3, PLPPR1, PLPP3, PLPP2, EDEM1, ZACN
Complex 01947: DENND4A, METTL6, PLS1
Complex 01952: PUF60, CWC22
Complex 01953: AMBRA1, DCAF1, DDA1, CISH
Complex 01956: ARHGAP1, SLC38A7, IMMP2L, NLRP3, EVA1B, DCPS, CA14
Complex 01958: TMEM231, B9D2, B9D1, UGCG, MKS1
Complex 01959: ST6GALNAC5, HMGCS1, IGBP1, FBP1, FBP2, TTR
Complex 01960: IKBIP, TNIP1, PAWR, MSR1
Complex 01965: NUDT14, ACAT2, UBL5, AIP
Complex 01966: RAD23B, GIPC1, MMUT, APIP, KYNU, CS
Complex 01967: GTF2H5, ERCC5, ERCC2, MNAT1, CCNH, CDK7
Complex 01970: KRT6A, KRT77, KRT17, KRT1, KRT5, DSP
Complex 01972: IP6K3, ACP7